Source: MetaCyc pathway diagram

Processes:
1. H2O + 2'-deoxycytidine + H+ => 2'-deoxyuridine + ammonium
   catalysed by: Cdd (needs or is activated by Zn2+) (inhibited by 5-(chloromercuri)cytidine); AT2G19570 (needs or is activated by Zn2+) (inhibited by ammonium, uridine, o-phenanthroline); YLR245C; cytidine deaminase; Cdd
2. 2'-deoxyuridine + ATP => dUMP + ADP + H+
   catalysed by: AT3G07800; AT1G72040; Tdk; AT5G23070; Dnk; thymidine kinase 1; Mt-TK [mitochondrion]
3. dUMP + a 5,10-methylenetetrahydrofolate => dTMP + a 7,8-dihydrofolate
   catalysed by: ThyA (inhibited by 1843U89, F-dUMP); ThyA (needs or is activated by Mg2+, 2-mercaptoethanol) (inhibited by (-)5,10-methylene-5,6,7,8-tetrahydrofolate); TS; dihydrofolate reductase / thymidylate synthase; thymidylate synthase; dihydrofolate reductase/thymidylate synthase
4. 2'-deoxycytidine + a nucleoside triphosphate => dCMP + H+ + a nucleoside diphosphate
   catalysed by: AT1G72040; dCK; Dck
5. ATP + thymidine => dTMP + H+ + ADP
   catalysed by: AT5G23070; Tdk (needs or is activated by dCTP, hydroxymethyl-dCTP, ATP, dCDP, dADP, Mg2+, hydroxymethyl-dCDP, GTP, dGDP, 5-bromo-dCTP, dGTP, 5-iodo-dCTP, GDP, dATP) (inhibited by dTTP); Mt-TK [mitochondrion]; AT3G07800; Tdk; thymidine kinase 1; Dnk

Pathway name: pyrimidine deoxyribonucleosides salvage

Identifier: PWY-7199
